# Cilazapril Action Pathway (SMP0000147, PW000225)

Organism: Homo sapiens
Category: Metabolite Pathway / Drug Action

## Summary
Cilazapril (trade name: Dynorm, Inhibace, Vascace) belongs to the class of drugs known as angiotensin-converting enzyme (ACE) inhibitors and is used primarily to lower high blood pressure (hypertension). This drug can also be used in the treatment of congestive heart failure and type II diabetes. Cilazapril is a prodrug which, following oral administration, undergoes biotransformation in vivo into its active form cilazaprilat via cleavage of its ester group by the liver. Angiotensin-converting enzyme (ACE) is a component of the body's renin–angiotensin–aldosterone system (RAAS) and cleaves inactive angiotensin I into the active vasoconstrictor angiotensin II. ACE (or kininase II) also degrades the potent vasodilator bradykinin. Consequently, ACE inhibitors decrease angiotensin II concentrations and increase bradykinin concentrations resulting in blood vessel dilation and thereby lowering blood pressure.

## Reactions
1. Transport: Angiotensin-converting enzyme (ACE) => Angiotensin-converting enzyme (ACE)
2. Transport: Angiotensinogen (AGT) => Angiotensinogen (AGT)
3. Angiotensinogen (AGT) => Unknown + Angiotensin I; catalyst: Renin (REN); EC 3.4.23.15
4. Angiotensin I => Angiotensin II; catalyst: Angiotensin-converting enzyme (ACE)
5. Transport: Renin (REN) => Renin (REN)
6. Cilazapril => Cilazaprilat
7. Transport: Cilazaprilat => Cilazaprilat

## Regulation
Inhibition (-): Angiotensin-converting enzyme (ACE); Cilazaprilat; Cilazaprilat inhibition of ACE

## Linked pathways
Cilazaprilat inhibition of ACE

## Proteins
Angiotensinogen (AGT, P01019); Angiotensin-converting enzyme (ACE, P12821); Renin (REN, P00797)

## Metabolites
Angiotensin I; Angiotensin II; Cilazapril; Cilazaprilat

## References
PMID 1712267, PMID 1649623, PMID 10769174, PMID 10969042, PMID 6324167, PMID 3530608, PMID 6391881, PMID 6089875, PMID 2924688, PMID 1692023, PMID 29190205, PMID 23886814, PMID 24459521, PMID 19427492